Pathway figure: Primary cilia control Hedgehog pathway output
Paper: NRF2 and Primary Cilia: An Emerging Partnership. Ana Martin-Hurtado, et al. Antioxidants (Basel). 2020 Jun;9(6):475. PMC7346227, F2
Possible Homo sapiens genes, matched automatically to the figure's text: SUFU, GLI3, GLI2, PTCH1, GPR161, SMO, SHH, MYC

Caption: Primary cilia control Hedgehog pathway output. (a) In the OFF mode, Hh ligands are absent and their receptor PTCH1 accumulates inside cilia, keeping SMO outside. GPR161, a constitutively active Gs protein-coupled receptor, promotes ciliary production of cAMP, which activates protein kinase A (PKA) at the ciliary base. PKA then phosphorylates GLI2 and GLI3, the transcription factors mediating Hh pathway output. Both factors interact with their repressor SUFU, with which they travel to and from the ciliary tip. Such travel is required for PKA-dependent regulation of GLI2 and GLI3. Phosphorylation by PKA primes GLI2 and GLI3 for phosphorylation by casein kinase 1 (CK1) and glycogen synthase kinase 3β (GSK3β). For GLI3, this leads to ubiquitination by the Cul1-βTrCP (cullin1-β-transducin repeats-containing protein) E3 ubiquitin ligase and subsequent proteasome-dependent partial proteolytic cleavage to release SUFU and form GLI3R, a transcriptional repressor. GLI2 can also be processed into GLI2R, but this is inefficient because GLI2, unlike GLI3, lacks a processing-determinant domain (PDD). Thus, most phosphorylated GLI2 remains SUFU-bound and inactive. When cilia are absent or dysfunctional, unstimulated cells cannot form GLI3R, and thus its target genes are derepressed. This is the molecular mechanism underlying certain manifestations of ciliopathies, like polydactyly. (b) In the ON mode, Hh ligands like SHH bind PTCH1, removing it from cilia and enabling ciliary accumulation and activation of SMO. This leads to GPR161 ciliary exit, which stops cAMP synthesis and prevents PKA activation. In the absence of PKA phosphorylation, GLI3 is fully degraded by the proteasome via Cul3-SPOP (Cullin3-Speckle-type POZ protein)-dependent ubiquitination, whereas GLI2 is no longer prevented from ridding itself of SUFU at the ciliary tip and turning into the GLI2A transcriptional activator. Both GLI2 and GLI3 strongly accumulate at the ciliary tip under these conditions. In the nucleus, lack of GLI3R and presence of GLI2A leads to activation of Hh target genes such as PTCH1 and GLI1, which exert negative and positive pathway feedback, respectively. Other Hh target genes are cell type-specific, such as SHH and FOXJ1, which are induced in the floor plate of the embryonic neural tube by notochord-derived SHH ligand [,].
